Thermodynamics of the reactions of glyceraldehyde-3-phosphate dehydrogenase and phosphoglycerate kinase (EC 1.2.1.12&2.7.2.3), NIST TECRDB

D-glyceraldehyde 3-phosphate(aq) + ADP(aq) + NAD(aq) + orthophosphate(aq) = 3-phospho-D-glycerate(aq) + ATP(aq) + NADH(aq)
  Veech R.L.; Raijman L.; Krebs H.A.; Biochem. J.; 117 499 (1970). Method: spectrophotometry. Buffer: phosphate.
  - K' 59, T 311.15 K, pH 7, I 0.25 M, rating B
  - K' 59, T 311.15 K, pH 7, rating A
D-glyceraldehyde 3-phosphate(aq) + ADP(aq) + NAD(aq) + orthophosphate(aq) = 3-phospho-D-glycerate(aq) + ATP(aq) + NADH(aq)
  Cornell N.W.; Leadbetter M.; Veech R.L.; J. Biol. Chem.; 254 6522 (1979). Method: enzymatic assay and spectrophotometry. Buffer: potassium phosphate.
  - K' 2170, T 311.15 K, pH 7, pMg 2.92, rating A
D-glyceraldehyde 3-phosphate(aq) + ADP(aq) + NAD(aq) + orthophosphate(aq) = 3-phospho-D-glycerate(aq) + ATP(aq) + NADH(aq)
  van der Meer R.; Akerboom T.P.M.; Groen A.K.; Tager J.M.; Eur. J. Biochem.; 84 421 (1978). Method: spectrophotometry. Buffer: phosphate (0.020 mol dm-3).
  - K' 1310, T 310.15 K, pH 7, pMg 3.05, rating B
  - K' 1130, T 310.15 K, pH 7, pMg 3.13, rating B
  - K' 975, T 310.15 K, pH 7, pMg 3.42, rating B
  - K' 670, T 310.15 K, pH 7, pMg 3.78, rating B
  - K' 412, T 310.15 K, pH 7, pMg 4.21, rating B
  - K' 306, T 310.15 K, pH 7, pMg 5.52, rating B
  - K' 622, T 310.15 K, pH 7, pMg 3.68, rating B
  - K' 1540, T 310.15 K, pH 7, pMg 2.66, rating B
  - K' 1930, T 310.15 K, pH 7, pMg 2.63, rating B
  - K' 288, T 310.15 K, pH 7, pMg 4.75, rating B
  - K' 490, T 310.15 K, pH 7, pMg 4.08, rating B
  - K' 288, T 310.15 K, pH 7, pMg 5.7, rating B
  - K' 817, T 310.15 K, pH 7, pMg 3.48, rating B
  - K' 353, T 310.15 K, pH 7, pMg 4.63, rating B
  - K' 586, T 310.15 K, pH 7, pMg 3.83, rating B
D-glyceraldehyde 3-phosphate(aq) + ADP(aq) + NAD(aq) + orthophosphate(aq) = 3-phospho-D-glycerate(aq) + ATP(aq) + NADH(aq)
  van der Meer R.; Akerboom T.P.M.; Groen A.K.; Tager J.M.; Eur. J. Biochem.; 84 421 (1978). Method: spectrophotometry. Buffer: phosphate  (0.020 mol dm-3).
  - K' 1540, T 310.15 K, pH 7, pMg 2.66, rating B
  - K' 1130, T 310.15 K, pH 7, pMg 3.13, rating B
  - K' 817, T 310.15 K, pH 7, pMg 3.48, rating B
  - K' 586, T 310.15 K, pH 7, pMg 3.83, rating B
  - K' 490, T 310.15 K, pH 7, pMg 4.08, rating B
  - K' 288, T 310.15 K, pH 7, pMg 4.75, rating B
  - K' 306, T 310.15 K, pH 7, pMg 5.52, rating B
  - K' 670, T 310.15 K, pH 7, pMg 3.78, rating B
  - K' 622, T 310.15 K, pH 7, pMg 3.68, rating B
  - K' 288, T 310.15 K, pH 7, pMg 5.7, rating B
  - K' 412, T 310.15 K, pH 7, pMg 4.21, rating B
  - K' 353, T 310.15 K, pH 7, pMg 4.63, rating B
  - K' 1930, T 310.15 K, pH 7, pMg 2.63, rating B
  - K' 1310, T 310.15 K, pH 7, pMg 3.05, rating B
  - K' 975, T 310.15 K, pH 7, pMg 3.42, rating B
D-glyceraldehyde 3-phosphate(aq) + ADP(aq) + NAD(aq) + orthophosphate(aq) = 3-phospho-D-glycerate(aq) + ATP(aq) + NADH(aq)
  Veech R.L.; "Measurement of Respiratory Metabolism in Animal Tissues"; Thesis Oxford University (1968). Method: spectrophotometry. Buffer: phosphate.
  - K' 28, T 311.15 K, pH 6.88, I 0.25 M, rating B
  - K' 41, T 311.15 K, pH 6.89, I 0.25 M, rating B
  - K' 45, T 311.15 K, pH 6.91, I 0.25 M, rating B
  - K' 61, T 311.15 K, pH 6.98, I 0.25 M, rating B
  - K' 58, T 311.15 K, pH 6.99, I 0.25 M, rating B
  - K' 59, T 311.15 K, pH 7, I 0.25 M, rating B
  - K' 71, T 311.15 K, pH 7.01, I 0.25 M, rating B
  - K' 35, T 311.15 K, pH 6.92, I 0.25 M, rating B
  - K' 68, T 311.15 K, pH 6.97, I 0.25 M, rating B
  - K' 41, T 311.15 K, pH 6.94, I 0.25 M, rating B
  - K' 78, T 311.15 K, pH 7.02, I 0.25 M, rating B
  - K' 41, T 311.15 K, pH 6.89, I 0.25 M, rating A
  - K' 41, T 311.15 K, pH 6.94, I 0.25 M, rating A
  - K' 71, T 311.15 K, pH 7.01, I 0.25 M, rating A
  - K' 78, T 311.15 K, pH 7.02, I 0.25 M, rating A
  - K' 35, T 311.15 K, pH 6.92, I 0.25 M, rating A
  - K' 58, T 311.15 K, pH 6.99, I 0.25 M, rating A
  - K' 68, T 311.15 K, pH 6.97, I 0.25 M, rating A
  - K' 45, T 311.15 K, pH 6.91, I 0.25 M, rating A
  - K' 28, T 311.15 K, pH 6.88, I 0.25 M, rating A
  - K' 59, T 311.15 K, pH 7, I 0.25 M, rating A
  - K' 61, T 311.15 K, pH 6.98, I 0.25 M, rating A